Vdr: innate immunity interactions
Curated in InnateDB. Organism: Mus musculus.

- VDR physically associates with RXRA (physical association). pull down, PMID 12529369
- VDR physically associates with RXRA (physical association). two hybrid, PMID 12529369
- VdR physically associates with GTF2B (physical association). pull down, PMID 12529369
- VdR physically associates with GTF2B (physical association). two hybrid, PMID 12529369
- Vdr physically associates with Cyp24a1 promoter (physical association; Cyp24a1 DNA). chromatin immunoprecipitation assay, osteoblast, osteoblast, PMID 12796488
- Vdr physically associates with Ppp1ca (physical association). pull down, PMID 12036952
- Vdr physically associates with Ppp1ca (physical association). two hybrid, PMID 12036952
- Vdr physically associates with SNW1 (physical association). pull down, PMID 12529369
- Vdr physically associates with SNW1 (physical association). two hybrid, PMID 12529369
- Vdr physically associates with Sult2a1 (physical association; Sult2a1 DNA). chromatin immunoprecipitation assay, liver, PMID 16357103